Text mining of the figure suggests these Homo sapiens genes: DDX41, C1QB, C1QA, IL5, IL13, IL4

Caption: Vaccination induces humoral and cellular immune response in immunized individuals. In the normal condition, when the homologous virus enters an immunized body, it will be neutralized or cleared by vaccine-induced neutralizing antibodies (Abs) or specific T cells, respectively. In the context of vaccine-associated disease enhancement, vaccines mainly induce non-neutralizing Abs or low titres of neutralizing Abs (suboptimal concentration) or type 2 T helper cell (TH2 cell)-biased T cell responses. When these vaccinated individuals are challenged by homotypic or heterotypic serotype viruses, the antibodies will immediately recognize the viruses and mediate antibody-dependent disease exacerbation in two ways. First, virus–antibody complexes might enter Fc receptor (FcR)-bearing cells, such as dendritic cells and monocytes, by FcR-mediated internalization, which is termed ‘antibody-dependent enhancement’ (ADE). For viruses with innate tropism for FcR-bearing cells, such as dengue virus, ADE will result in higher viral loads than in conditions without antibodies. a | After entry, the virus, no matter whether it replicates or does not replicate, may activate a harmful immune response, resulting in the release of proinflammatory cytokines. b | Aside from ADE, antibody–antigen complexes can stimulate the complement pathway through activation of the C1q pathway, thus further strengthening the inflammatory responses c | Vaccine-associated disease enhancement can also involve a TH2 cell-biased immune response. The activated TH2 cells contribute to the activation of antibody production. However, they release interleukin-4 (IL-4), IL-13 and IL-5, as well as eosinophil chemoattractant, thus resulting in eosinophil infiltration and proinflammatory cytokine production in the lung. d | Natural killer (NK) cells and CD8+ cytotoxic T lymphocytes (CTLs) are poorly stimulated in TH2 cell-skewed immune responses. The exaggerated cytokine release (part b), activation of the complement pathway (part c) and the excessive mobilization of eosinophils all contribute to the infiltration of the lung by eosinophils, neutrophils and lymphocytes, and production of inflammatory cytokines (part d), leading to acute lung injury or acute respiratory distress syndrome.
Paper: Learning from the past: development of safe and effective COVID-19 vaccines. Shan Su, et al. Nat Rev Microbiol. 2020 Oct 16 :1-9. PMC7566580, Fig. 1
Pathway figure: Learning from the past: development of safe and effective COVID-19 vaccines
